Hippo signaling pathway in stem cell biology and cancer
The Hippo signaling pathway in stem cell biology and cancer. Jung-Soon Mo, et al. EMBO Rep. 2014 Jun;15(6):642-656. PMC4197875, Figure 2

During preimplantation, the outer blastomeres of the embryo form an outer epithelial trophectoderm (TE) that envelopes the remaining blastomeres, the inner cell mass (ICM). The Hippo pathway plays important roles in this cell fate specification. The outer cells have an outside exposed surface and are composed of plasma membranes with apical and basolateral domains, whereas inner cells are completely surrounded by outer cells. (A) In the outer cells, the nuclear localization of YAP and TEAD4 regulates specification of the TE lineage through activation of the TE-specific genes such as Gata3, Cdx2, and Eomes. (B) In the inner cells, cell–cell adhesions influence Hippo signaling. Activated Hippo pathway impairs YAP nuclear localization in the ICM lineage, thereby limiting TEAD4 transcription and abrogating expression of other TE-specific genes. Activation of Oct4 and Nanog maintains pluripotency and generates the ICM in mouse embryos. The yellow spheres indicate phosphorylation of target proteins by kinase.

Possible Homo sapiens genes, matched automatically to the figure's text: AMOT, NF2, LATS1, LATS2, CTNNB1, NANOG, HAND1, CDX2, EOMES, GATA3
